Curated chemical-gene interactions, Comparative Toxicogenomics Database (part 3 of 4)
Organism: Gadus morhua

- [the compound co-treated with pentabromodiphenyl ether co-treated with perfluorooctane sulfonic acid] results in increased expression of MYO5B mRNA (PMID 37528559)
- [Aroclors co-treated with the compound co-treated with Hexachlorocyclohexane co-treated with Toxaphene co-treated with Chlordan] results in decreased expression of MYOG mRNA (PMID 37528559)
- [the compound co-treated with pentabromodiphenyl ether co-treated with perfluorooctane sulfonic acid] results in decreased expression of MYOG mRNA (PMID 37528559)
- [Aroclors co-treated with the compound co-treated with Hexachlorocyclohexane co-treated with Toxaphene co-treated with Chlordan] results in increased expression of NAPSA mRNA (PMID 37528559)
- [Aroclors co-treated with the compound co-treated with Hexachlorocyclohexane co-treated with Toxaphene co-treated with Chlordan] results in increased expression of NAT10 mRNA (PMID 37528559)
- [Aroclors co-treated with the compound co-treated with Hexachlorocyclohexane co-treated with Toxaphene co-treated with Chlordan] results in increased expression of NEU1 mRNA (PMID 37528559)
- [Aroclors co-treated with the compound co-treated with Hexachlorocyclohexane co-treated with Toxaphene co-treated with Chlordan] results in increased expression of NIFK mRNA (PMID 37528559)
- [Aroclors co-treated with the compound co-treated with Hexachlorocyclohexane co-treated with Toxaphene co-treated with Chlordan] results in decreased expression of NIT1 mRNA (PMID 37528559)
- [Aroclors co-treated with the compound co-treated with Hexachlorocyclohexane co-treated with Toxaphene co-treated with Chlordan] results in increased expression of NLE1 mRNA (PMID 37528559)
- [Aroclors co-treated with the compound co-treated with Hexachlorocyclohexane co-treated with Toxaphene co-treated with Chlordan] results in increased expression of NOC3L mRNA (PMID 37528559)
- [Aroclors co-treated with the compound co-treated with Hexachlorocyclohexane co-treated with Toxaphene co-treated with Chlordan] results in increased expression of NOD1 mRNA (PMID 37528559)
- [Aroclors co-treated with the compound co-treated with Hexachlorocyclohexane co-treated with Toxaphene co-treated with Chlordan] results in increased expression of NOP2 mRNA (PMID 37528559)
- [Aroclors co-treated with the compound co-treated with Hexachlorocyclohexane co-treated with Toxaphene co-treated with Chlordan] results in increased expression of NPC2 mRNA (PMID 37528559)
- [Aroclors co-treated with the compound co-treated with Hexachlorocyclohexane co-treated with Toxaphene co-treated with Chlordan] results in increased expression of NPM3 mRNA (PMID 37528559)
- [Aroclors co-treated with the compound co-treated with Hexachlorocyclohexane co-treated with Toxaphene co-treated with Chlordan] results in decreased expression of NR1H4 mRNA (PMID 37528559)
- [Aroclors co-treated with the compound co-treated with Hexachlorocyclohexane co-treated with Toxaphene co-treated with Chlordan] results in decreased expression of NT5C2B mRNA (PMID 37528559)
- [the compound co-treated with pentabromodiphenyl ether co-treated with perfluorooctane sulfonic acid] results in decreased expression of NT5C2B mRNA (PMID 37528559)
- [Aroclors co-treated with the compound co-treated with Hexachlorocyclohexane co-treated with Toxaphene co-treated with Chlordan] results in decreased expression of NT5DC2 mRNA (PMID 37528559)
- [Aroclors co-treated with the compound co-treated with Hexachlorocyclohexane co-treated with Toxaphene co-treated with Chlordan] results in increased expression of NUP205 mRNA (PMID 37528559)
- [Aroclors co-treated with the compound co-treated with Hexachlorocyclohexane co-treated with Toxaphene co-treated with Chlordan] results in decreased expression of OGT.1 mRNA (PMID 37528559)
- [the compound co-treated with pentabromodiphenyl ether co-treated with perfluorooctane sulfonic acid] results in decreased expression of OGT.1 mRNA (PMID 37528559)
- [Aroclors co-treated with the compound co-treated with Hexachlorocyclohexane co-treated with Toxaphene co-treated with Chlordan] results in increased expression of OPA1 mRNA (PMID 37528559)
- [Aroclors co-treated with the compound co-treated with Hexachlorocyclohexane co-treated with Toxaphene co-treated with Chlordan] results in increased expression of OSTM1 mRNA (PMID 37528559)
- [Aroclors co-treated with the compound co-treated with Hexachlorocyclohexane co-treated with Toxaphene co-treated with Chlordan] results in decreased expression of OTOR mRNA (PMID 37528559)
- [Aroclors co-treated with the compound co-treated with Hexachlorocyclohexane co-treated with Toxaphene co-treated with Chlordan] results in increased expression of OTUD6B mRNA (PMID 37528559)
- [Aroclors co-treated with the compound co-treated with Hexachlorocyclohexane co-treated with Toxaphene co-treated with Chlordan] results in increased expression of PA2G4B mRNA (PMID 37528559)
- [Aroclors co-treated with the compound co-treated with Hexachlorocyclohexane co-treated with Toxaphene co-treated with Chlordan] results in increased expression of PAPSS1 mRNA (PMID 37528559)
- [Aroclors co-treated with the compound co-treated with Hexachlorocyclohexane co-treated with Toxaphene co-treated with Chlordan] results in increased expression of PCNA mRNA (PMID 37528559)
- [Aroclors co-treated with the compound co-treated with Hexachlorocyclohexane co-treated with Toxaphene co-treated with Chlordan] results in increased expression of PDIA3 mRNA (PMID 37528559)
- [Aroclors co-treated with the compound co-treated with Hexachlorocyclohexane co-treated with Toxaphene co-treated with Chlordan] results in increased expression of PDIA4 mRNA (PMID 37528559)
- [Aroclors co-treated with the compound co-treated with Hexachlorocyclohexane co-treated with Toxaphene co-treated with Chlordan] results in increased expression of PDIA6 mRNA (PMID 37528559)
- [Aroclors co-treated with the compound co-treated with Hexachlorocyclohexane co-treated with Toxaphene co-treated with Chlordan] results in decreased expression of PDPR mRNA (PMID 37528559)
- [the compound co-treated with pentabromodiphenyl ether co-treated with perfluorooctane sulfonic acid] results in decreased expression of PDS5B mRNA (PMID 37528559)
- [the compound co-treated with pentabromodiphenyl ether co-treated with perfluorooctane sulfonic acid] results in increased expression of PDXP mRNA (PMID 37528559)
- [Aroclors co-treated with the compound co-treated with Hexachlorocyclohexane co-treated with Toxaphene co-treated with Chlordan] results in increased expression of PEA15 mRNA (PMID 37528559)
- [Aroclors co-treated with the compound co-treated with Hexachlorocyclohexane co-treated with Toxaphene co-treated with Chlordan] results in increased expression of PHACTR2 mRNA (PMID 37528559)
- [Aroclors co-treated with the compound co-treated with Hexachlorocyclohexane co-treated with Toxaphene co-treated with Chlordan] results in increased expression of PIGU mRNA (PMID 37528559)
- [the compound co-treated with pentabromodiphenyl ether co-treated with perfluorooctane sulfonic acid] results in increased expression of PKD2 mRNA (PMID 37528559)
- [Aroclors co-treated with the compound co-treated with Hexachlorocyclohexane co-treated with Toxaphene co-treated with Chlordan] results in decreased expression of PLA2G6 mRNA (PMID 37528559)
- [Aroclors co-treated with the compound co-treated with Hexachlorocyclohexane co-treated with Toxaphene co-treated with Chlordan] results in decreased expression of PLCE1 mRNA (PMID 37528559)
- [Aroclors co-treated with the compound co-treated with Hexachlorocyclohexane co-treated with Toxaphene co-treated with Chlordan] results in increased expression of PLD2 mRNA (PMID 37528559)
- [Aroclors co-treated with the compound co-treated with Hexachlorocyclohexane co-treated with Toxaphene co-treated with Chlordan] results in increased expression of PLK3 mRNA (PMID 37528559)
- [the compound co-treated with pentabromodiphenyl ether co-treated with perfluorooctane sulfonic acid] results in increased expression of PM20D1.2 mRNA (PMID 37528559)
- [Aroclors co-treated with the compound co-treated with Hexachlorocyclohexane co-treated with Toxaphene co-treated with Chlordan] results in increased expression of PMPCA mRNA (PMID 37528559)
- [the compound co-treated with pentabromodiphenyl ether co-treated with perfluorooctane sulfonic acid] results in decreased expression of PNISR mRNA (PMID 37528559)
- [the compound co-treated with pentabromodiphenyl ether co-treated with perfluorooctane sulfonic acid] results in decreased expression of PNN mRNA (PMID 37528559)
- [the compound co-treated with pentabromodiphenyl ether co-treated with perfluorooctane sulfonic acid] results in increased expression of POFUT2 mRNA (PMID 37528559)
- [Aroclors co-treated with the compound co-treated with Hexachlorocyclohexane co-treated with Toxaphene co-treated with Chlordan] results in increased expression of POLR3A mRNA (PMID 37528559)
- [Aroclors co-treated with the compound co-treated with Hexachlorocyclohexane co-treated with Toxaphene co-treated with Chlordan] results in increased expression of POLR3B mRNA (PMID 37528559)
- [Aroclors co-treated with the compound co-treated with Hexachlorocyclohexane co-treated with Toxaphene co-treated with Chlordan] results in increased expression of POLR3C mRNA (PMID 37528559)
- [Aroclors co-treated with the compound co-treated with Hexachlorocyclohexane co-treated with Toxaphene co-treated with Chlordan] results in increased expression of PPARG mRNA (PMID 37528559)
- [Aroclors co-treated with the compound co-treated with Hexachlorocyclohexane co-treated with Toxaphene co-treated with Chlordan] results in decreased expression of PPAT mRNA (PMID 37528559)
- [Aroclors co-treated with the compound co-treated with Hexachlorocyclohexane co-treated with Toxaphene co-treated with Chlordan] results in increased expression of PPP5C mRNA (PMID 37528559)
- [Aroclors co-treated with the compound co-treated with Hexachlorocyclohexane co-treated with Toxaphene co-treated with Chlordan] results in increased expression of PRKCSH mRNA (PMID 37528559)
- [the compound co-treated with pentabromodiphenyl ether co-treated with perfluorooctane sulfonic acid] results in increased expression of PRMT1 mRNA (PMID 37528559)
- [Aroclors co-treated with the compound co-treated with Hexachlorocyclohexane co-treated with Toxaphene co-treated with Chlordan] results in increased expression of PRMT5 mRNA (PMID 37528559)
- [Aroclors co-treated with the compound co-treated with Hexachlorocyclohexane co-treated with Toxaphene co-treated with Chlordan] results in increased expression of PRMT7 mRNA (PMID 37528559)
- [Aroclors co-treated with the compound co-treated with Hexachlorocyclohexane co-treated with Toxaphene co-treated with Chlordan] results in increased expression of PRPF19 mRNA (PMID 37528559)
- [the compound co-treated with pentabromodiphenyl ether co-treated with perfluorooctane sulfonic acid] results in decreased expression of PRPF39 mRNA (PMID 37528559)
- [Aroclors co-treated with the compound co-treated with Hexachlorocyclohexane co-treated with Toxaphene co-treated with Chlordan] results in increased expression of PRPS1B mRNA (PMID 37528559)
- [Aroclors co-treated with the compound co-treated with Hexachlorocyclohexane co-treated with Toxaphene co-treated with Chlordan] results in increased expression of PSAP mRNA (PMID 37528559)
- [Aroclors co-treated with the compound co-treated with Hexachlorocyclohexane co-treated with Toxaphene co-treated with Chlordan] results in decreased expression of PSD2 mRNA (PMID 37528559)
- [Aroclors co-treated with the compound co-treated with Hexachlorocyclohexane co-treated with Toxaphene co-treated with Chlordan] results in increased expression of PSMC4 mRNA (PMID 37528559)
- [Aroclors co-treated with the compound co-treated with Hexachlorocyclohexane co-treated with Toxaphene co-treated with Chlordan] results in increased expression of PSMD12 mRNA (PMID 37528559)
- [the compound co-treated with pentabromodiphenyl ether co-treated with perfluorooctane sulfonic acid] results in increased expression of PTDSS1A mRNA (PMID 37528559)
- [Aroclors co-treated with the compound co-treated with Hexachlorocyclohexane co-treated with Toxaphene co-treated with Chlordan] results in increased expression of PTPA mRNA (PMID 37528559)
- [Aroclors co-treated with the compound co-treated with Hexachlorocyclohexane co-treated with Toxaphene co-treated with Chlordan] results in decreased expression of PTPN21 mRNA (PMID 37528559)
- [Aroclors co-treated with the compound co-treated with Hexachlorocyclohexane co-treated with Toxaphene co-treated with Chlordan] results in increased expression of QARS1 mRNA (PMID 37528559)
- [Aroclors co-treated with the compound co-treated with Hexachlorocyclohexane co-treated with Toxaphene co-treated with Chlordan] results in increased expression of R3HCC1L mRNA (PMID 37528559)
- [Aroclors co-treated with the compound co-treated with Hexachlorocyclohexane co-treated with Toxaphene co-treated with Chlordan] results in decreased expression of RAD9A mRNA (PMID 37528559)
- [Aroclors co-treated with the compound co-treated with Hexachlorocyclohexane co-treated with Toxaphene co-treated with Chlordan] results in increased expression of RANBP1 mRNA (PMID 37528559)
- [Aroclors co-treated with the compound co-treated with Hexachlorocyclohexane co-treated with Toxaphene co-treated with Chlordan] results in decreased expression of RBM18 mRNA (PMID 37528559)
- [the compound co-treated with pentabromodiphenyl ether co-treated with perfluorooctane sulfonic acid] results in decreased expression of RBM25A mRNA (PMID 37528559)
- [Aroclors co-treated with the compound co-treated with Hexachlorocyclohexane co-treated with Toxaphene co-treated with Chlordan] results in decreased expression of RBM25B mRNA (PMID 37528559)
- [the compound co-treated with pentabromodiphenyl ether co-treated with perfluorooctane sulfonic acid] results in decreased expression of RBM25B mRNA (PMID 37528559)
- [Aroclors co-treated with the compound co-treated with Hexachlorocyclohexane co-treated with Toxaphene co-treated with Chlordan] results in increased expression of RBM28 mRNA (PMID 37528559)
- [Aroclors co-treated with the compound co-treated with Hexachlorocyclohexane co-treated with Toxaphene co-treated with Chlordan] results in decreased expression of RBM5 mRNA (PMID 37528559)
- [the compound co-treated with pentabromodiphenyl ether co-treated with perfluorooctane sulfonic acid] results in decreased expression of RBM5 mRNA (PMID 37528559)
- [Aroclors co-treated with the compound co-treated with Hexachlorocyclohexane co-treated with Toxaphene co-treated with Chlordan] results in decreased expression of RCOR1 mRNA (PMID 37528559)
- [the compound co-treated with pentabromodiphenyl ether co-treated with perfluorooctane sulfonic acid] results in decreased expression of RCOR1 mRNA (PMID 37528559)
- [the compound co-treated with pentabromodiphenyl ether co-treated with perfluorooctane sulfonic acid] results in decreased expression of RECQL5 mRNA (PMID 37528559)
- [Aroclors co-treated with the compound co-treated with Hexachlorocyclohexane co-treated with Toxaphene co-treated with Chlordan] results in increased expression of RIOX1 mRNA (PMID 37528559)
- [Aroclors co-treated with the compound co-treated with Hexachlorocyclohexane co-treated with Toxaphene co-treated with Chlordan] results in increased expression of RMC1 mRNA (PMID 37528559)
- [the compound co-treated with pentabromodiphenyl ether co-treated with perfluorooctane sulfonic acid] results in increased expression of RNF115A mRNA (PMID 37528559)
- [the compound co-treated with pentabromodiphenyl ether co-treated with perfluorooctane sulfonic acid] results in decreased expression of RNPC3 mRNA (PMID 37528559)
- [Aroclors co-treated with the compound co-treated with Hexachlorocyclohexane co-treated with Toxaphene co-treated with Chlordan] results in increased expression of RPA1 mRNA (PMID 37528559)
- [the compound co-treated with pentabromodiphenyl ether co-treated with perfluorooctane sulfonic acid] results in decreased expression of RPGRIP1 mRNA (PMID 37528559)
- [Aroclors co-treated with the compound co-treated with Hexachlorocyclohexane co-treated with Toxaphene co-treated with Chlordan] results in increased expression of RPN1 mRNA (PMID 37528559)
- [Aroclors co-treated with the compound co-treated with Hexachlorocyclohexane co-treated with Toxaphene co-treated with Chlordan] results in increased expression of RPN2 mRNA (PMID 37528559)
- [Aroclors co-treated with the compound co-treated with Hexachlorocyclohexane co-treated with Toxaphene co-treated with Chlordan] results in increased expression of RRAGCB mRNA (PMID 37528559)
- [Aroclors co-treated with the compound co-treated with Hexachlorocyclohexane co-treated with Toxaphene co-treated with Chlordan] results in increased expression of RRP12 mRNA (PMID 37528559)
- [Aroclors co-treated with the compound co-treated with Hexachlorocyclohexane co-treated with Toxaphene co-treated with Chlordan] results in increased expression of RRP1B mRNA (PMID 37528559)
- [Aroclors co-treated with the compound co-treated with Hexachlorocyclohexane co-treated with Toxaphene co-treated with Chlordan] results in increased expression of RSL1D1 mRNA (PMID 37528559)
- [Aroclors co-treated with the compound co-treated with Hexachlorocyclohexane co-treated with Toxaphene co-treated with Chlordan] results in decreased expression of RSRC2 mRNA (PMID 37528559)
- [the compound co-treated with pentabromodiphenyl ether co-treated with perfluorooctane sulfonic acid] results in decreased expression of RSRC2 mRNA (PMID 37528559)
- [the compound co-treated with pentabromodiphenyl ether co-treated with perfluorooctane sulfonic acid] results in decreased expression of RTF1 mRNA (PMID 37528559)
- [Aroclors co-treated with the compound co-treated with Hexachlorocyclohexane co-treated with Toxaphene co-treated with Chlordan] results in decreased expression of SAFB mRNA (PMID 37528559)
- [Aroclors co-treated with the compound co-treated with Hexachlorocyclohexane co-treated with Toxaphene co-treated with Chlordan] results in increased expression of SAMM50L mRNA (PMID 37528559)
- [the compound co-treated with pentabromodiphenyl ether co-treated with perfluorooctane sulfonic acid] results in decreased expression of SAP130A mRNA (PMID 37528559)
- [the compound co-treated with pentabromodiphenyl ether co-treated with perfluorooctane sulfonic acid] results in increased expression of SARAF mRNA (PMID 37528559)
- [Aroclors co-treated with the compound co-treated with Hexachlorocyclohexane co-treated with Toxaphene co-treated with Chlordan] results in increased expression of SARS1 mRNA (PMID 37528559)
- [Aroclors co-treated with the compound co-treated with Hexachlorocyclohexane co-treated with Toxaphene co-treated with Chlordan] results in increased expression of SART3 mRNA (PMID 37528559)
- [the compound co-treated with pentabromodiphenyl ether co-treated with perfluorooctane sulfonic acid] results in increased expression of SCAMP3 mRNA (PMID 37528559)
- [Aroclors co-treated with the compound co-treated with Hexachlorocyclohexane co-treated with Toxaphene co-treated with Chlordan] results in increased expression of SCARB1 mRNA (PMID 37528559)
- [the compound co-treated with pentabromodiphenyl ether co-treated with perfluorooctane sulfonic acid] results in increased expression of SCARB2C mRNA (PMID 37528559)
- [the compound co-treated with pentabromodiphenyl ether co-treated with perfluorooctane sulfonic acid] results in decreased expression of SCLT1 mRNA (PMID 37528559)
- [Aroclors co-treated with the compound co-treated with Hexachlorocyclohexane co-treated with Toxaphene co-treated with Chlordan] results in increased expression of SEL1L mRNA (PMID 37528559)
- [Aroclors co-treated with the compound co-treated with Hexachlorocyclohexane co-treated with Toxaphene co-treated with Chlordan] results in increased expression of SELENOI mRNA (PMID 37528559)
- [Aroclors co-treated with the compound co-treated with Hexachlorocyclohexane co-treated with Toxaphene co-treated with Chlordan] results in increased expression of SELENOO1 mRNA (PMID 37528559)
- [Aroclors co-treated with the compound co-treated with Hexachlorocyclohexane co-treated with Toxaphene co-treated with Chlordan] results in decreased expression of SF1 mRNA (PMID 37528559)
- [Aroclors co-treated with the compound co-treated with Hexachlorocyclohexane co-treated with Toxaphene co-treated with Chlordan] results in increased expression of SF3A2 mRNA (PMID 37528559)
- [Aroclors co-treated with the compound co-treated with Hexachlorocyclohexane co-treated with Toxaphene co-treated with Chlordan] results in decreased expression of SF3B1 mRNA (PMID 37528559)
- [the compound co-treated with pentabromodiphenyl ether co-treated with perfluorooctane sulfonic acid] results in decreased expression of SF3B1 mRNA (PMID 37528559)
- [Aroclors co-treated with the compound co-treated with Hexachlorocyclohexane co-treated with Toxaphene co-treated with Chlordan] results in increased expression of SF3B3 mRNA (PMID 37528559)
- [Aroclors co-treated with the compound co-treated with Hexachlorocyclohexane co-treated with Toxaphene co-treated with Chlordan] results in decreased expression of SFSWAP mRNA (PMID 37528559)
- [the compound co-treated with pentabromodiphenyl ether co-treated with perfluorooctane sulfonic acid] results in decreased expression of SFSWAP mRNA (PMID 37528559)
- [Aroclors co-treated with the compound co-treated with Hexachlorocyclohexane co-treated with Toxaphene co-treated with Chlordan] results in decreased expression of SGSM3 mRNA (PMID 37528559)
- [the compound co-treated with pentabromodiphenyl ether co-treated with perfluorooctane sulfonic acid] results in decreased expression of SGSM3 mRNA (PMID 37528559)
- [Aroclors co-treated with the compound co-treated with Hexachlorocyclohexane co-treated with Toxaphene co-treated with Chlordan] results in decreased expression of SH3PXD2B mRNA (PMID 37528559)
- [the compound co-treated with pentabromodiphenyl ether co-treated with perfluorooctane sulfonic acid] results in decreased expression of SIRT5 mRNA (PMID 37528559)
- [the compound co-treated with pentabromodiphenyl ether co-treated with perfluorooctane sulfonic acid] results in decreased expression of SKIC3 mRNA (PMID 37528559)
- [Aroclors co-treated with the compound co-treated with Hexachlorocyclohexane co-treated with Toxaphene co-treated with Chlordan] results in decreased expression of SLC12A3 mRNA (PMID 37528559)
- [the compound co-treated with pentabromodiphenyl ether co-treated with perfluorooctane sulfonic acid] results in increased expression of SLC15A4 mRNA (PMID 37528559)
- [Aroclors co-treated with the compound co-treated with Hexachlorocyclohexane co-treated with Toxaphene co-treated with Chlordan] results in decreased expression of SLC1A1 mRNA (PMID 37528559)
- [the compound co-treated with pentabromodiphenyl ether co-treated with perfluorooctane sulfonic acid] results in decreased expression of SLC1A1 mRNA (PMID 37528559)
- [Aroclors co-treated with the compound co-treated with Hexachlorocyclohexane co-treated with Toxaphene co-treated with Chlordan] results in decreased expression of SLC2A11L mRNA (PMID 37528559)
- [Aroclors co-treated with the compound co-treated with Hexachlorocyclohexane co-treated with Toxaphene co-treated with Chlordan] results in decreased expression of SLC2A9L1 mRNA (PMID 37528559)
- [Aroclors co-treated with the compound co-treated with Hexachlorocyclohexane co-treated with Toxaphene co-treated with Chlordan] results in increased expression of SLC33A1 mRNA (PMID 37528559)

Compound: Hydrocarbons, Chlorinated (MeSH D006843)
